Possible Homo sapiens genes, matched automatically to the figure's text: FOXO3, EGFL7, AKT2, AKT3, AKT1

Caption: A Schematic Diagram of LncRNA-URRCC-Based Signaling Pathway in ccRCC cells proliferation and invasion. LncRNA-URRCC upregulates AKT signaling by directly targeting EGFL7 via mediating histone H3 acetylation of EGFL7 promoter, and then inducing cell growth and invasion. AKT signaling downstream FOXO3 in turn downregulates URRCC by directly binding to its promoter
Paper: A positive feed-forward loop between LncRNA-URRCC and EGFL7/P-AKT/FOXO3 signaling promotes proliferation and metastasis of clear cell renal cell carcinoma. Wei Zhai, et al. Mol Cancer. 2019;18:81. PMC6449923, F7
Pathway figure: A Schematic Diagram of LncRNA-URRCC-Based Signaling Pathway in ccRCC cells proliferation and invasion
